Simplistic overview of the top two mutation-enriched transduction signaling pathways in ATC as according to the Genomatix Pathway System
Characterization of the mutational landscape of anaplastic thyroid cancer via whole-exome sequencing. John W. Kunstman, et al. Hum Mol Genet. 2015 Apr 15;24(8):2318-2329. PMC4380073, F2

Simplistic overview of the top two mutation-enriched transduction signaling pathways in ATC as according to the Genomatix Pathway System. The ErbB (top) and MAPK/Erk (bottom) signaling pathways are illustrated with each mutated gene depicted. Gene products are drawn as rounded rectangles, snip-sided rectangles denote proteins with kinase properties and star-shaped symbols denote co-factors. The top right number denotes the number of sources for a chemical association with established molecules (for therapeutic purposes), the lower right number refers to the number of established interactions within the pathway in addition to the drawn association. Filled lines with arrows denote an activating effect; filled lines with stop line and circle denote inhibitory effect. Dotted lines indicate evidence at the level of co-citation, in contrast to filled lines which indicate evidence at expert-curation level.

Possible Homo sapiens genes, matched automatically to the figure's text: HRAS, MAPK10, MTOR, KRAS, NF2, RAF1, RAC1, AKT2, IGF1R, PIK3CA, BRAF
